Coagulation factor IX (F9, UniProt P00740)

Organism: Homo sapiens
EC: 3.4.21.22

Reactions it takes part in:
Coagulation factor IX => Coagulation factor IXa; catalysed by Coagulation factor XIa

Function:
Factor IX is a vitamin K-dependent plasma protein that participates in the intrinsic pathway of blood coagulation by converting factor X to its active form in the presence of Ca(2+) ions, phospholipids, and factor VIIIa